Microtubules (microtubules)
Signalling relations curated in SPIKE. Organism: Homo sapiens.

- Complex with members: Tubulin beta, Tubulin alpha
- Upstream: gamma-TuSCs activates (+) Microtubules by physical interaction, acting on Tubulin alpha [Hubert 2011, PMID 21951856]
- Upstream: Tubulin gamma activates (+) Microtubules by physical interaction, acting on Tubulin alpha [Hubert 2011, PMID 21951856]
- Downstream: Microtubules activates (+) MT assembly by physical interaction [Maccioni 1995, PMID 7480164]
- Interacts with: MAP4 [PMID 7480164]; MAP1B [PMID 7480164]; MAPT [PMID 7480164]; MAP2 [PMID 7480164]